A drug

## Properties
* Formula: C30H33ClN4O2. CH4SO3
* Exact mass: 612.2173
* Mol weight: 613.17

## Efficacy
* Antineoplastic, Kinesin inhibitor

## Targets
* KIF11

This drug is Ispinesib mesylate (USAN).
KEGG drug D04640

## Classification
* Target-based classification of drugs > Not elsewhere classified > Cellular process > Cytoskeleton > KIF11

## Cross-references
* CAS: 514820-03-2
* PubChem: 47206483
* LigandBox: D04640
